Enzyme: CaMK2
Species: Gallus gallus
Database: iPTMnet
Note: the organism is that of the substrates

Substrates (phosphorylation sites) (1):
- CNN1 (calponin 1): S175 (UniProt); T184 (UniProt); PMID 10873572
